RASA1: innate immunity interactions
Curated in InnateDB. Organism: Homo sapiens.

APP physically associates with RASA1 (physical association). protein array, PMID 21832049